EC 2.4.2.2: pyrimidine-nucleoside phosphorylase (BRENDA) (part 1 of 2)
Reaction: 2'-deoxyuridine + phosphate = Uracil + 2-deoxy-alpha-D-ribose 1-phosphate
Class: Transferases > Glycosyltransferases > Pentosyltransferases
Synonyms: phosphorylase, pyrimidine nucleoside, Py-NPase, PYNP, pynpase, pyrimidine nucleoside phosphorylase, pyrimidine ribonucleoside phosphorylase, TTHA1771
BRENDA pathways: pyrimidine metabolism
KEGG pathways: Drug metabolism - other enzymes; Pyrimidine metabolism
MetaCyc pathways: nucleoside and nucleotide degradation (archaea); pyrimidine deoxyribonucleosides degradation; pyrimidine ribonucleosides degradation

Protein:
- Haemophilus influenzae, Geobacillus stearothermophilus, Pectobacterium carotovorum, Escherichia coli, Homo sapiens, Klebsiella aerogenes, Klebsiella aerogenes CMCC 45103, Mycoplasma hyorhinis, Parageobacillus thermoglucosidasius, Bacillus subtilis, Mycoplasma hyorhinis ATCC 17981, Siminovitchia fordii [Scocca 1971, Saunders 1969, Pugmire 1998, Zhou 1999, Scocca 1978, Zaks 1997, Panova 2004, Nishioka 2007, Tang 2010, Vande Voorde 2012a, Vande Voorde 2012b, Szeker 2012, Serra 2013, Vande Voorde 2014, Liu 2017, Eistrikh-Heller 2022]
- JTS 859; Geobacillus stearothermophilus, Geobacillus stearothermophilus JTS 859 [Hori 1990]
- TH 6-2; Haemophilus influenzae, Haemophilus influenzae TH 6-2 [Hamamoto 1996]
- A0A0E2M090; Lacticaseibacillus paracasei [Liu 2017]
- A0A178U4P5; Parageobacillus thermoglucosidasius [Kamel 2020, Giessmann 2019]
- A0A1S5VH74; Brevibacillus borstelensis, Brevibacillus borstelensis LK01 [Liu 2017]
- deoA (A0A0D1XZI7); Aneurinibacillus migulanus, Aneurinibacillus migulanus U603 [Liu 2017]
- pdp (P39142); Bacillus subtilis, Bacillus subtilis 168 [Gao 2006, Kamel 2020]
- pdp (P77836); Geobacillus stearothermophilus [Kamel 2020, Okuyama 1996]
- ppnP (A0A080UUN2); Serratia marcescens, Serratia marcescens MH6 [Liu 2017]
- ppnP (P0C037) (pyrimidine/purine nucleoside phosphorylase); Escherichia coli [Alexeev 2017]
- Q5XA29; Streptococcus pyogenes [Tran 2011]
- TT_C1412 (Q72HS4); Thermus thermophilus, Thermus thermophilus HB27 / ATCC BAA-163 / DSM 7039 [Szeker 2012, Kamel 2020, Hormigo 2024]
- TTHA1771 (Q5SHF9) (TTHA1771 (Q5SHF9): HB8); Thermus thermophilus, Thermus thermophilus HB8 / ATCC 27634 / DSM 579 [Shimizu 2007]

Natural substrates and products:
- predictive profiling of 5-fluorouracil resistance in human cancer cells, overview; Escherichia coli [Panova 2004]
- reversible phosphorolysis of pyrimidines in the nucleotide synthesis salvage pathway; Geobacillus stearothermophilus [Pugmire 1998]
- the enzyme also displays (2'-deoxy)ribosyltransferase activity; Mycoplasma hyorhinis, Mycoplasma hyorhinis ATCC 17981 [Vande Voorde 2014]
- 2'-deoxy-2'-fluoro-beta-D-arabinofuranosyl-uracil + phosphate <=> uracil + 2-deoxy-2-fluoro-beta-D-arabinofuranose; Thermus thermophilus, Geobacillus stearothermophilus, Parageobacillus thermoglucosidasius [Kamel 2020, Giessmann 2019]
- 2'-deoxy-2'-fluoro-beta-D-ribofuranosyl-uracil + phosphate <=> uracil + 2-deoxy-2-fluoro-beta-D-ribofuranose; Thermus thermophilus, Geobacillus stearothermophilus, Parageobacillus thermoglucosidasius [Kamel 2020, Giessmann 2019]
- 2'-deoxy-beta-D-arabinofuranosyl-uracil + phosphate <=> uracil + 2-deoxy-beta-D-arabinofuranose; Thermus thermophilus, Geobacillus stearothermophilus, Parageobacillus thermoglucosidasius [Kamel 2020, Giessmann 2019]
- 2'-deoxythymidine + phosphate <=> thymine + 2-deoxy-alpha-D-ribose 1-phosphate; Thermus thermophilus, Geobacillus stearothermophilus, Parageobacillus thermoglucosidasius [Kamel 2020, Giessmann 2019]
- 2'-deoxyuridine + phosphate -> uracil + 2-deoxy-alpha-D-ribose 1-phosphate; Bacillus subtilis, Thermus thermophilus [Serra 2013, Hormigo 2024]
- 5-bromo-thymidine + phosphate <=> 5-bromo-thymine + alpha-D-ribose 1-phosphate; Thermus thermophilus, Geobacillus stearothermophilus, Parageobacillus thermoglucosidasius [Kamel 2020, Giessmann 2019]
- 5-bromo-uridine + phosphate <=> 5-bromo-uracil + alpha-D-ribose 1-phosphate; Thermus thermophilus, Geobacillus stearothermophilus, Parageobacillus thermoglucosidasius [Kamel 2020, Giessmann 2019]
- 5-iodo-thymidine + phosphate <=> 5-iodo-thymine + alpha-D-ribose 1-phosphate; Thermus thermophilus, Geobacillus stearothermophilus, Parageobacillus thermoglucosidasius [Kamel 2020, Giessmann 2019]
- 5-iodo-uridine + phosphate <=> 5-iodo-uracil + alpha-D-ribose 1-phosphate; Thermus thermophilus, Geobacillus stearothermophilus, Parageobacillus thermoglucosidasius [Kamel 2020, Giessmann 2019]
- 5-methyluridine + phosphate <=> 5-methyluracil + alpha-D-ribose 1-phosphate; Thermus thermophilus, Geobacillus stearothermophilus, Parageobacillus thermoglucosidasius [Kamel 2020, Giessmann 2019]
- alpha-D-ribose 1-phosphate + uracil -> phosphate + uridine; Geobacillus stearothermophilus [Okuyama 1996]
- phosphate + uridine <=> alpha-D-ribose 1-phosphate + uracil; Geobacillus stearothermophilus [Okuyama 1996]
- pyrimidine nucleoside + phosphate <=> pyrimidine base + alpha-D-ribose 1-phosphate (most pyrimidine nucleosides except for 4-amino-substituted species like deoxycytidine; product: or alpha-D-deoxyribose 1-phosphate); Thermus thermophilus, Thermus thermophilus HB8 / ATCC 27634 / DSM 579, Homo sapiens [Shimizu 2007, Nishioka 2007]
- thymidine + phosphate -> thymine + 2-deoxy-alpha-D-ribose 1-phosphate; Bacillus subtilis, Mycoplasma hyorhinis, Mycoplasma hyorhinis ATCC 17981, Brevibacillus borstelensis, Brevibacillus borstelensis LK01, Thermus thermophilus [Serra 2013, Vande Voorde 2014, Liu 2017, Hormigo 2024, Eistrikh-Heller 2022]
- thymidine + phosphate <=> thymine + 2-deoxy-alpha-D-ribose 1-phosphate; Thermus thermophilus, Geobacillus stearothermophilus, Parageobacillus thermoglucosidasius [Kamel 2020, Giessmann 2019, Okuyama 1996]
- thymidine + phosphate <=> thymine + alpha-D-ribose 1-phosphate; Thermus thermophilus, Geobacillus stearothermophilus, Parageobacillus thermoglucosidasius [Kamel 2020, Giessmann 2019]
- thymine + 2-deoxy-alpha-D-ribose 1-phosphate <=> thymidine + phosphate; Geobacillus stearothermophilus [Okuyama 1996]
- uridine + phosphate -> uracil + alpha-D-ribose 1-phosphate; Bacillus subtilis, Mycoplasma hyorhinis, Mycoplasma hyorhinis ATCC 17981, Brevibacillus borstelensis, Brevibacillus borstelensis LK01, Thermus thermophilus [Serra 2013, Vande Voorde 2014, Liu 2017, Hormigo 2024, Eistrikh-Heller 2022]
- uridine + phosphate <=> uracil + alpha-D-ribose 1-phosphate; Thermus thermophilus, Geobacillus stearothermophilus, Parageobacillus thermoglucosidasius, Escherichia coli [Kamel 2020, Alexeev 2017, Giessmann 2019]

Substrates and products:
- kinetic constants of the phosphorolysis reaction of uridine derivatives modified at 2'-, 3'- and 5'-positions of the sugar moiety and 2-, 4-, 5- and 6-positions of the heterocyclic base are determined. The absence of the 2'- or 5'-hydroxyl group is not crucial for successful binding and phosphorolysis. On the other hand, absence of both the 2'- and 5'-hydroxyl groups leads to loss of substrate binding to the enzyme. Substrate specificity, overview. 2,2'-O-Anhydrouridine, that models the high-syn conformation of uridine, binds better to the enzyme than uridine, despite the absence of a proton in the 3-position of the heterocyclic base, thus playing an important role in the substrate binding. In this case, the orientation of the heterocycle substantially outweighs the contribution of hydrogen bonding by the 2'-hydroxyl and 3-NH groups in the active site of enzyme UP. This strongly suggests that the 2-oxo group is located quite close to 2'-H in the substrate-UP complex. This is in line with the lack of substrate properties of 2-thiouridine; Escherichia coli [Alexeev 2017]
- no activity with adenosine, guanosine, inosine, cytidine, 2'-deoxyadenosine, 2'-deoxyguanosine, 2'-deoxyinosine, and 2'-deoxycytidine; Thermus thermophilus [Hormigo 2024]
- no activity with deoxycytidine; Geobacillus stearothermophilus [Saunders 1969]
- no substrate: cytidine, deoxycytidine, 2',2'-difluoro-2'-deoxycytidine, 2',2'-difluoro-2'-deoxyuridine, uracil arabinoside, thymine arabinoside, (E)-5-(2-bromovinyl)-deoxyuridine, azidothymidine, stavudine, 6-azauridine; Mycoplasma hyorhinis [Vande Voorde 2012a]
- no substrate: cytidine, deoxycytidine, adenosine, inosine, or guanosine; Streptococcus pyogenes [Tran 2011]
- the enzyme does not accept arabinonucleosides and 2',3'-dideoxynucleosides as substrates; Bacillus subtilis [Serra 2013]
- the function of His82, Arg169, and Lys188 is to stabilize the uridine in a high-energy conformation by means of electrostatic interactions. These residues are involved in catalysis. The function of Asp162 is likely to activate Lys188 for phosphorolytic catalysis through polarization effects; Bacillus subtilis [Gao 2006]
- thermophilic PNPs and PyNPs accept nucleosides with arabinose, C2'-fluororibose and C2'-fluoroarabinose as the sugar moiety. Substrate spectrum of thermostable nucleoside phosphorylases, overview; Thermus thermophilus, Geobacillus stearothermophilus, Parageobacillus thermoglucosidasius [Kamel 2020]
- under preliminary optimized conditions, the biosynthesis of various 5-halogenated pyrimidine nucleosides by BbPyNP reaches the yield of 61-84%. No activity with arauridine, 2',3'-deoxyuridine, cytidine, or deoxycytidine; Brevibacillus borstelensis, Brevibacillus borstelensis LK01 [Liu 2017]
- (2'-deoxy-2'-fluoro-beta-D-arabinofuranosyl)uracil + phosphate -> uracil + 2-deoxy-2-fluoro-beta-D-arabinofuranose 1-phosphate (product: 1.6% substrate conversion after 30 min); Thermus thermophilus, Thermus thermophilus HB27 / ATCC BAA-163 / DSM 7039 [Szeker 2012]
- 1,2,4-triazole-3-carboxamide + alpha-D-ribose 1-phosphate -> ribavirin + phosphate; Pectobacterium carotovorum [Zaks 1997]
- 2'-C-methyluridine + phosphate <=> uracil + 2-C-methyl-alpha-D-ribose 1-phosphate; Escherichia coli [Alexeev 2017]
- 2'-deoxy-2'-fluorouridine + phosphate -> ? (product: poor activity, 0.4% substrate conversion after 30 min); Parageobacillus thermoglucosidasius [Szeker 2012]
- 2'-deoxy-2'-fluorouridine + phosphate -> uracil + 2-deoxy-2-fluoro-alpha-D-ribose 1-phosphate (product: 15.6% substrate conversion after 30 min); Thermus thermophilus, Thermus thermophilus HB27 / ATCC BAA-163 / DSM 7039 [Szeker 2012]
- 2'-deoxythymidine + phosphate -> thymine + 2-deoxy-alpha-D-ribose 1-phosphate (second highest activity); Thermus thermophilus [Hormigo 2024]
- 2'-deoxyuridine + 5-bromouracil -> 5-bromo-2'-deoxyuridine + uracil; Bacillus subtilis [Serra 2013]
- 2'-deoxyuridine + 5-bromovinyluracil -> (E)-5-(2-bromovinyl)-2'-deoxyuridine + uracil; Bacillus subtilis [Serra 2013]
- 2'-deoxyuridine + 5-fluorouracil -> 5-fluoro-2'-deoxyuridine + uracil; Bacillus subtilis [Serra 2013]
- 2'-deoxyuridine + 5-iodouracil -> 5-iodo-2'-deoxyuridine + uracil; Bacillus subtilis [Serra 2013]
- 2'-deoxyuridine + 5-trifluoromethyluracil -> 5-trifluoromethyl-2'-deoxyuridine + uracil; Bacillus subtilis [Serra 2013]
- 2'-deoxyuridine + phosphate -> uracil + 2-deoxy-alpha-D-ribose 1-phosphate; Brevibacillus borstelensis [Liu 2017]
- 2'-deoxyuridine + phosphate -> uracil + 2-deoxy-alpha-D-ribose 1-phosphate (highest activity); Thermus thermophilus [Hormigo 2024]
- 2'-deoxyuridine + phosphate <=> uracil + 2-deoxy-alpha-D-ribose 1-phosphate; Escherichia coli [Alexeev 2017]
- 2'-deoxyuridine + thymine -> thymidine + uracil; Bacillus subtilis [Serra 2013]
- 2,6-dichloropurine 2'-deoxyriboside + phosphate <=> ?; Parageobacillus thermoglucosidasius [Kamel 2020]
- 3'-C-methyluridine + phosphate <=> uracil + 3-C-methyl-alpha-D-ribose 1-phosphate; Escherichia coli [Alexeev 2017]
- 3'-fluoro-3'-deoxyuridine + phosphate <=> uracil + 3'-fluoro-3'-deoxy-alpha-D-ribose 1-phosphate; Escherichia coli [Alexeev 2017]
- 4-thiothymidine + phosphate <=> 4-thiothymine + alpha-D-ribose 1-phosphate (uridine phosphorylase activity, see also EC 2.4.2.3); Escherichia coli [Panova 2004]
- 4-thiouridine + phosphate <=> 4-thiouracil + alpha-D-ribose 1-phosphate; Escherichia coli [Alexeev 2017]
- 4-thiouridine + phosphate <=> 4-thiouracil + alpha-D-ribose 1-phosphate (thymidine phosphorylase activity, see also EC 2.4.2.4); Escherichia coli [Panova 2004]
- 5'-azido-5'-deoxythymidine + phosphate <=> thymine + 5-azido-5-deoxy-alpha-D-ribose 1-phosphate; Escherichia coli [Alexeev 2017]
- 5'-bromo-5'-deoxythymidine + phosphate <=> thymine + 5-bromo-5-deoxy-alpha-D-ribose 1-phosphate; Escherichia coli [Alexeev 2017]
- 5'-chloro-5'-deoxythymidine + phosphate <=> thymine + 5'-chloro-5'-deoxy-alpha-D-ribose 1-phosphate; Escherichia coli [Alexeev 2017]
- 5'-deoxy-5'-methyleneuridine + phosphate <=> uracil + 5-deoxy-5'-methylene-alpha-D-ribose 1-phosphate; Escherichia coli [Alexeev 2017]
- 5'-deoxy-5-fluorouridine + phosphate -> 5-fluorouracil + alpha-D-deoxyribose 1-phosphate (product: 5-fluorouracil is a chemotherapeutic agent and inactivated by dihydropyrimidine dihydrogenase activity); Homo sapiens [Nishioka 2007]
- 5'-deoxythymidine + phosphate <=> thymine + 5-deoxy-alpha-D-ribose 1-phosphate; Escherichia coli [Alexeev 2017]
- 5'-deoxyuridine + phosphate -> uracil + 5-deoxy-alpha-D-ribose 1-phosphate; Bacillus subtilis [Serra 2013]
- 5'-deoxyuridine + phosphate <=> uracil + 5-deoxy-alpha-D-ribose 1-phosphate; Escherichia coli [Alexeev 2017]
- 5'-homothymidine + phosphate <=> thymine + 5-homo-alpha-D-ribose 1-phosphate; Escherichia coli [Alexeev 2017]
- 5'-homouridine + phosphate <=> uracil + 5-homo-alpha-D-ribose 1-phosphate; Escherichia coli [Alexeev 2017]
- 5'-iodo-5'-deoxythymidine + phosphate <=> thymine + 5-iodo-5-deoxy-alpha-D-ribose 1-phosphate; Escherichia coli [Alexeev 2017]
- 5-bromodeoxyuridine + phosphate -> 5-bromouracil + 2-deoxy-D-ribose 1-phosphate; Mycoplasma hyorhinis [Vande Voorde 2012a]
- 5-bromodeoxyuridine + phosphate -> 5-bromouracil + deoxyribose 1-phosphate; Haemophilus influenzae [Scocca 1971]
- 5-bromodeoxyuridine + phosphate -> 5-bromouracil + deoxyribose 1-phosphate (74% of the activity with uridine); Haemophilus influenzae [Scocca 1978]
- 5-bromodeoxyuridine + phosphate -> 5-bromouracil + deoxyribose 1-phosphate (95% of the activity with uridine); Geobacillus stearothermophilus [Saunders 1969]
- 5-bromouridine + phosphate -> 5-bromouracil + alpha-D-ribose 1-phosphate; Haemophilus influenzae [Scocca 1971]
- 5-bromouridine + phosphate -> 5-bromouracil + alpha-D-ribose 1-phosphate (40% of the activity with uridine); Haemophilus influenzae [Scocca 1978]
- 5-bromouridine + phosphate -> 5-bromouracil + alpha-D-ribose 1-phosphate (95% of the activity with uridine); Geobacillus stearothermophilus [Saunders 1969]
- 5-C-methyluridine + phosphate <=> 5-C-methyluracil + alpha-D-ribose 1-phosphate; Escherichia coli [Alexeev 2017]
- 5-chlorodeoxyuridine + phosphate -> 5-chlorouracil + 2-deoxy-D-ribose 1-phosphate; Mycoplasma hyorhinis [Vande Voorde 2012a]
- 5-fluoro-2'-deoxyuridine + phosphate -> 5-fluorouracil + 2-deoxy-alpha-D-ribose 1-phosphate; Brevibacillus borstelensis, Brevibacillus borstelensis LK01 [Liu 2017]
- 5-fluorodeoxyuridine + phosphate -> 5-fluorouracil + 2-deoxy-D-ribose 1-phosphate; Mycoplasma hyorhinis [Vande Voorde 2012a]
- 5-fluorouridine + phosphate -> 5-fluorouracil + alpha-D-ribose 1-phosphate; Mycoplasma hyorhinis [Vande Voorde 2012a, Vande Voorde 2012b]
- 5-iododeoxyuridine + phosphate -> 5-iodouracil + 2-deoxy-D-ribose 1-phosphate; Mycoplasma hyorhinis [Vande Voorde 2012a, Vande Voorde 2012b]
- 5-iodouridine + phosphate -> 5-iodouracil + alpha-D-ribose 1-phosphate; Mycoplasma hyorhinis [Vande Voorde 2012a]
- 5-methyluridine + phosphate -> 5-methyluracil + alpha-D-ribose 1-phosphate; Haemophilus influenzae, Geobacillus stearothermophilus, Geobacillus stearothermophilus JTS 859, Brevibacillus borstelensis, Brevibacillus borstelensis LK01 [Scocca 1971, Hori 1990, Liu 2017]
- 5-methyluridine + phosphate -> 5-methyluracil + alpha-D-ribose 1-phosphate (27% of the activity with uridine); Haemophilus influenzae [Scocca 1978]
- 5-methyluridine + phosphate <=> 5-methyluracil + alpha-D-ribose 1-phosphate; Escherichia coli [Alexeev 2017]
- 5-trifluoromethyl-2'-deoxyuridine + phosphate -> 5-trifluoromethyluracil + 2-deoxy-D-ribose 1-phosphate; Mycoplasma hyorhinis [Vande Voorde 2012a]
- 5-trifluorothymidine + phosphate -> 5-trifluorothymine + 2-deoxy-alpha-D-ribose 1-phosphate; Mycoplasma hyorhinis, Mycoplasma hyorhinis ATCC 17981 [Vande Voorde 2014]
- 6-chloro-2-fluoropurine 2'-deoxyriboside + phosphate <=> ?; Parageobacillus thermoglucosidasius [Kamel 2020]
- 6-methyluridine + phosphate <=> 6-methyluracil + alpha-D-ribose 1-phosphate; Escherichia coli [Alexeev 2017]
- cytidine + phosphate -> cytosine + alpha-D-ribose 1-phosphate (8% of the activity with uridine); Geobacillus stearothermophilus [Saunders 1969]
- cytidine + phosphate -> cytosine + alpha-D-ribose 1-phosphate (no activity); Haemophilus influenzae [Scocca 1971]
- deoxyuridine + phosphate -> uracil + 2-deoxy-D-ribose 1-phosphate; Haemophilus influenzae, Mycoplasma hyorhinis, Streptococcus pyogenes [Scocca 1971, Vande Voorde 2012a, Tran 2011]
- deoxyuridine + phosphate -> uracil + 2-deoxy-D-ribose 1-phosphate (12% of the activity with uridine); Haemophilus influenzae [Scocca 1978]
- deoxyuridine + phosphate -> uracil + 2-deoxy-D-ribose 1-phosphate (147% of the activity with uridine); Haemophilus influenzae, Haemophilus influenzae TH 6-2 [Hamamoto 1996]
- deoxyuridine + phosphate -> uracil + 2-deoxy-D-ribose 1-phosphate (2'-deoxyuridine); Geobacillus stearothermophilus, Geobacillus stearothermophilus JTS 859 [Hori 1990]
- deoxyuridine + phosphate <=> uracil + 2-deoxy-D-ribose 1-phosphate (179% of the activity with uridine, by measuring the conversion of uracil to uridine or deoxyuridine a slight preference for ribose 1-phosphate over deoxyribose 1-phosphate is observed); Geobacillus stearothermophilus [Saunders 1969]
- ribofuranosyl thymine + phosphate -> thymine + alpha-D-ribose 1-phosphate; Haemophilus influenzae, Haemophilus influenzae TH 6-2 [Hamamoto 1996]
- thymidine + phosphate -> thymine + 2-deoxy-D-ribose 1-phosphate; Haemophilus influenzae, Geobacillus stearothermophilus, Geobacillus stearothermophilus JTS 859, Mycoplasma hyorhinis, Streptococcus pyogenes, Parageobacillus thermoglucosidasius, Thermus thermophilus, Thermus thermophilus HB27 / ATCC BAA-163 / DSM 7039 [Scocca 1971, Pugmire 1998, Hori 1990, Vande Voorde 2012a, Vande Voorde 2012b, Tran 2011, Szeker 2012]
- thymidine + phosphate -> thymine + 2-deoxy-D-ribose 1-phosphate (139% of the activity with uridine); Geobacillus stearothermophilus [Saunders 1969]
- thymidine + phosphate -> thymine + 2-deoxy-D-ribose 1-phosphate (21% of the activity with uridine); Haemophilus influenzae [Scocca 1978]
- thymidine + phosphate -> thymine + 2-deoxy-D-ribose 1-phosphate (99% of the activity with uridine); Haemophilus influenzae, Haemophilus influenzae TH 6-2 [Hamamoto 1996]
- thymidine + phosphate <=> thymine + alpha-D-deoxyribose 1-phosphate; Thermus thermophilus, Thermus thermophilus HB8 / ATCC 27634 / DSM 579 [Shimizu 2007]
- uracil arabinoside + phosphate -> uracil + alpha-D-arabinose 1-phosphate; Haemophilus influenzae [Scocca 1978]
- uridine + phosphate -> uracil + alpha-D-ribose 1-phosphate; Haemophilus influenzae, Haemophilus influenzae TH 6-2, Geobacillus stearothermophilus, Geobacillus stearothermophilus JTS 859, Siminovitchia fordii, Aneurinibacillus migulanus, Lacticaseibacillus paracasei, Serratia marcescens, Serratia marcescens MH6, Aneurinibacillus migulanus U603 [Hamamoto 1996, Scocca 1971, Pugmire 1998, Scocca 1978, Hori 1990, Liu 2017]
- uridine + phosphate -> uracil + alpha-D-ribose 1-phosphate (prefered substrate); Mycoplasma hyorhinis, Parageobacillus thermoglucosidasius, Thermus thermophilus, Thermus thermophilus HB27 / ATCC BAA-163 / DSM 7039 [Vande Voorde 2012a, Szeker 2012]
- uridine + phosphate -> uracil + alpha-D-ribose 1-phosphate (preferred substrate); Mycoplasma hyorhinis, Streptococcus pyogenes [Vande Voorde 2012b, Tran 2011]
- uridine + phosphate <=> uracil + alpha-D-ribose 1-phosphate (by measuring the conversion of uracil to uridine or deoxyuridine a slight preference for ribose 1-phosphate over deoxyribose 1-phosphate is observed); Geobacillus stearothermophilus [Saunders 1969]

Inhibitors (-):
- inhibitory effects between pyrimidines and analogues; Escherichia coli [Panova 2004]
- 1-(2-deoxy-2-fluoro-(R)-D-arabinofuranosyl)-5-ioduracil (fialuridine); Bacillus subtilis [Eistrikh-Heller 2022]
- 1-(2-deoxy-2-fluoro-(R)-D-arabinofuranosyl)-5-uracil; Bacillus subtilis [Eistrikh-Heller 2022]
- 2',3'-didehydro-3'-deoxythymidine; Bacillus subtilis [Eistrikh-Heller 2022]
- 2-pyrimidin-2-yl-1H-imidazole-4-carboxylic acid; Bacillus subtilis [Eistrikh-Heller 2022]
- 3,5-bis-(4-chlorobenzoyl)-alpha-D-ribose 1-phosphate (competitive inhibition with regard to inosine); Mycoplasma hyorhinis [Vande Voorde 2012b]
- 5-benzylacyclouridine; Mycoplasma hyorhinis [Vande Voorde 2012a]
- 5-chloro-6-(1-[2-iminopyrrolidinyl]methyl)uracil; Mycoplasma hyorhinis [Vande Voorde 2012a]
- 7-deazaxanthine; Mycoplasma hyorhinis [Vande Voorde 2012a]
- uridine (above 15 mM, competitive inhibition of cleavage of 5-bromodeoxyuridine); Haemophilus influenzae [Scocca 1971]

Ki:
- 0.0014 mM for 2',3'-didehydro-3'-deoxythymidine (pH and temperature not specified in the publication); Bacillus subtilis [Eistrikh-Heller 2022]
- 0.25 mM for uridine; Haemophilus influenzae [Scocca 1971]

IC50:
- 0.000003 mM for 5-benzylacyclouridine (substrate uridine, pH 7.6, 37°C); Mycoplasma hyorhinis [Vande Voorde 2012a]
- 0.000005 mM for 5-benzylacyclouridine (substrate deoxythymidine, pH 7.6, 37°C); Mycoplasma hyorhinis [Vande Voorde 2012a]
- 0.03 mM for 7-deazaxanthine (substrate deoxythymidine, pH 7.6, 37°C); Mycoplasma hyorhinis [Vande Voorde 2012a]
- 0.06 mM for 7-deazaxanthine (substrate uridine, pH 7.6, 37°C); Mycoplasma hyorhinis [Vande Voorde 2012a]
- 0.113 mM for 3,5-bis-(4-chlorobenzoyl)-alpha-D-ribose 1-phosphate (substrate deoxythymidine, pH 7.6, 37°C); Mycoplasma hyorhinis [Vande Voorde 2012b]
- 0.128 mM for 3,5-bis-(4-chlorobenzoyl)-alpha-D-ribose 1-phosphate (substrate 5-fluorodeoxyuridine, pH 7.6, 37°C); Mycoplasma hyorhinis [Vande Voorde 2012b]
- 0.159 mM for 3,5-bis-(4-chlorobenzoyl)-alpha-D-ribose 1-phosphate (substrate 5-iododeoxyuridine pH 7.6, 37°C); Mycoplasma hyorhinis [Vande Voorde 2012b]
- 0.188 mM for 3,5-bis-(4-chlorobenzoyl)-alpha-D-ribose 1-phosphate (substrate uridine, pH 7.6, 37°C); Mycoplasma hyorhinis [Vande Voorde 2012b]
- 0.5 mM for 5-chloro-6-(1-[2-iminopyrrolidinyl]methyl)uracil (substrate deoxythymidine, pH 7.6, 37°C); Mycoplasma hyorhinis [Vande Voorde 2012a]
- 0.5 mM for 5-chloro-6-(1-[2-iminopyrrolidinyl]methyl)uracil (substrate uridine, pH 7.6, 37°C); Mycoplasma hyorhinis [Vande Voorde 2012a]

KM:
- Michaelis-Menten kinetics; Siminovitchia fordii, Brevibacillus borstelensis, Aneurinibacillus migulanus, Lacticaseibacillus paracasei, Serratia marcescens [Liu 2017]
- kinetics; Escherichia coli [Panova 2004]
- linear regression analysis of the Michaelis-Menten and Lineweaver-Burk plots; Escherichia coli [Alexeev 2017]
- 0.03 mM for 5-Bromouridine; Haemophilus influenzae [Scocca 1971, Scocca 1978]
- 0.047 mM for 5-fluorouridine (pH 7.6, 37°C); Mycoplasma hyorhinis [Vande Voorde 2012a]
- 0.069 mM for 5-iodouridine (pH 7.6, 37°C); Mycoplasma hyorhinis [Vande Voorde 2012a]
- 0.07 mM for 5-methyluridine; Haemophilus influenzae [Scocca 1971, Scocca 1978]
- 0.092 mM for uridine (pH 7.6, 37°C); Mycoplasma hyorhinis [Vande Voorde 2012a]
- 0.095 mM for uridine (at pH 7.6 and 37°C); Mycoplasma hyorhinis [Vande Voorde 2014]
- 0.1 mM for 5-bromodeoxyuridine; Haemophilus influenzae [Scocca 1971, Scocca 1978]
- 0.11 mM for thymidine; Haemophilus influenzae [Scocca 1971, Scocca 1978]
- 0.13 mM for 4-thiouridine (pH 7.5, 25°C, uridine phosphorylase activity); Escherichia coli [Panova 2004]
- 0.13 mM for deoxyuridine; Haemophilus influenzae [Scocca 1971, Scocca 1978]
- 0.144 mM for 5-iododeoxyuridine (pH 7.6, 37°C); Mycoplasma hyorhinis [Vande Voorde 2012a]
- 0.15 mM for uridine (pH 7.0, 60°C); Thermus thermophilus [Szeker 2012]
- 0.158 mM for uridine (wild-type, pH 7.5, temperature not specified in the publication); Streptococcus pyogenes [Tran 2011]
- 0.169 mM for 5-fluorodeoxyuridine (pH 7.6, 37°C); Mycoplasma hyorhinis [Vande Voorde 2012a]
- 0.171 mM for uridine (mutant H169A, pH 7.5, temperature not specified in the publication); Streptococcus pyogenes [Tran 2011]
- 0.19 mM for uridine; Geobacillus stearothermophilus [Hori 1990]
- 0.24 mM for uridine; Haemophilus influenzae [Scocca 1971, Scocca 1978]
- 0.25 mM for 4-thiothymidine (pH 7.5, 25°C, thymidine phosphorylase activity); Escherichia coli [Panova 2004]
- 0.25 mM for uridine; Geobacillus stearothermophilus [Saunders 1969]
- 0.31 mM for uridine (pH 7.6, 37°C); Mycoplasma hyorhinis [Vande Voorde 2012b]
- 0.32 mM for 5-methyluridine; Geobacillus stearothermophilus [Hori 1990]
- 0.365 mM for thymidine (at pH 7.6 and 37°C); Mycoplasma hyorhinis [Vande Voorde 2014]
- 0.38 mM for phosphate (reaction with uridine); Haemophilus influenzae [Scocca 1971]
- 0.38 mM for thymidine; Geobacillus stearothermophilus [Saunders 1969]
- 0.388 mM for phosphate (cosubstrate uridine, pH 7.6, 37°C); Mycoplasma hyorhinis [Vande Voorde 2012a]
- 0.43 mM for thymidine (pH 7.0, 60°C); Thermus thermophilus [Szeker 2012]
- 0.46 mM for thymidine; Geobacillus stearothermophilus [Hori 1990]
- 0.473 mM for thymidine (pH 7.6, 37°C); Mycoplasma hyorhinis [Vande Voorde 2012a]
- 0.578 mM for deoxyuridine (pH 7.6, 37°C); Mycoplasma hyorhinis [Vande Voorde 2012a]
- 0.58 mM for 2'-deoxyuridine; Geobacillus stearothermophilus [Hori 1990]
- 0.797 mM for phosphate (cosubstrate deoxythymidine, pH 7.6, 37°C); Mycoplasma hyorhinis [Vande Voorde 2012a]
- 0.856 mM for 5-trifluorothymidine (at pH 7.6 and 37°C); Mycoplasma hyorhinis [Vande Voorde 2014]
- 1.093 mM for thymidine (pH 7.6, 37°C); Mycoplasma hyorhinis [Vande Voorde 2012b]
- 1.3 mM for thymidine (pH 7.0, 60°C); Parageobacillus thermoglucosidasius [Szeker 2012]
- 1.38 mM for uridine; Haemophilus influenzae [Hamamoto 1996]
- 1.9 mM for thymidine; Haemophilus influenzae [Hamamoto 1996]
- 2.3 mM for uridine (pH 7.0, 60°C); Parageobacillus thermoglucosidasius [Szeker 2012]

References:
[Hamamoto 1996] Hamamoto, T.; Noguchi, T.; Midorikawa, Y. Purification and characterization of purine nucleoside phosphorylase and pyrimidine nucleoside phosphorylase from Bacillus stearothermophilus TH 6-2 (1996), Biosci. Biotechnol. Biochem., 60, 1179-1180.
[Scocca 1971] Scocca, J.J. Purification and substrate specificity of pyrimidine nucleoside phosphorylase from Haemophilus influenzae (1971), J. Biol. Chem., 246, 6606-6610.
[Saunders 1969] Saunders, P.P.; Wilson, B.A.; Saunders, G.F. Purification and comparative properties of a pyrimidine nucleoside phosphorylase from Bacillus stearothermophilus (1969), J. Biol. Chem., 244, 3691-3697.
[Pugmire 1998] Pugmire, M.J.; Ealick, S.E. The crystal structure of pyrimidine nucleoside phosphorylase in a closed conformation (1998), Structure, 6, 1467-1479.
[Zhou 1999] Zhou, M.; Pugmire, M.J.; Vuong, B.Q.; Ealick, S.E. Cloning, expression and crystallization of pyrimidine nucleoside phosphorylase from Bacillus stearothermophilus (1999), Acta Crystallogr. Sect. D, 55, 287-290.
[Scocca 1978] Scocca, J.J. Pyrimidine nucleoside phosphorylase from Haemophilus influenzae (1978), Methods Enzymol., 51, 432-437.
[Hori 1990] Hori, N.; Watanabe, M.; Yamazaki, Y.; Mikami, Y. Purification and characterization of thermostable pyrimidine nucleoside phosphorylase from Bacillus stearothermophilus (1990), Agric. Biol. Chem., 54, 763-768.
[Zaks 1997] Zaks, A.; Dodds, D.R. Application of biocatalysts and biotransformation to the synthesis of pharmaceuticals (1997), Drug Discov. Today, 2, 513-531.
[Panova 2004] Panova, N.G.; Shcheveleva, E.V.; Alexeev, C.S.; Mukhortov, V.G.; Zuev, A.N.; Mikhailov, S.N.; Esipov, R.S.; Chuvikovsky, D.V.; Miroshnikov, A.I. Use of 4-thiouridine and 4-thiothymidine in studies on pyrimidine nucleoside phosphorylases (2004), Mol. Biol., 38, 770-776.
[Shimizu 2007] Shimizu, K.; Kunishima, N. Purification, crystallization and preliminary X-ray diffraction study on pyrimidine nucleoside phosphorylase TTHA1771 from Thermus thermophilus HB8 (2007), Acta Crystallogr. Sect. F, 63, 308-310.
[Gao 2006] Gao, X.F.; Huang, X.R.; Sun, C.C. Role of each residue in catalysis in the active site of pyrimidine nucleoside phosphorylase from Bacillus subtilis: a hybrid QM/MM study (2006), J. Struct. Biol., 154, 20-26.
[Nishioka 2007] Nishioka, M.; Miyamoto, H.; Kurita, N.; Higashijima, J.; Yoshikawa, K.; Miyatani, T.; Shimada, M. Pyrimidine nucleoside phosphorylase and dihydropyrimidine dihydrogenase activities as predictive factors for the efficacy of doxifluridine together with mitomycin C as adjuvant chemotherapy in primary colorectal cancer (2007), Hepatogastroenterology, 54, 1089-1093.
[Tang 2010] Tang, Y.; Ni, M.; Wu, W.; Sun, J.; Zhou, C. Biotransformation of the antitumor intermediate 5-fluorouridine by recombinant Escherichia coli with high pyrimidine nucleoside phosphorylase activity (2010), Biocatal. Biotransform., 28, 130-136.
[Vande Voorde 2012a] Vande Voorde, J.; Gago, F.; Vrancken, K.; Liekens, S.; Balzarini, J. Characterization of pyrimidine nucleoside phosphorylase of Mycoplasma hyorhinis: implications for the clinical efficacy of nucleoside analogues (2012), Biochem. J., 445, 113-123.
[Vande Voorde 2012b] Vande Voorde, J.; Quintiliani, M.; McGuigan, C.; Liekens, S.; Balzarini, J. Inhibition of pyrimidine and purine nucleoside phosphorylases by a 3,5-dichlorobenzoyl-substituted 2-deoxy-D-ribose-1-phosphate derivative (2012), Biochem. Pharmacol., 83, 1358-1363.
[Tran 2011] Tran, T.H.; Christoffersen, S.; Allan, P.W.; Parker, W.B.; Piskur, J.; Serra, I.; Terreni, M.; Ealick, S.E. The crystal structure of Streptococcus pyogenes uridine phosphorylase reveals a distinct subfamily of nucleoside phosphorylases (2011), Biochemistry, 50, 6549-6558.
[Szeker 2012] Szeker, K.; Zhou, X.; Schwab, T.; Casanueva, A.; Cowan, D.; Mikhailopulo, I.; Neubauer, P. Comparative investigations on thermostable pyrimidine nucleoside phosphorylases from Geobacillus thermoglucosidasius and Thermus thermophilus (2012), J. Mol. Catal. B, 84, 27-34.
[Serra 2013] Serra, I.; Bavaro, T.; Cecchini, D.; Daly, S.; Albertini, A.; Terreni, M.; Ubiali, D. A comparison between immobilized pyrimidine nucleoside phosphorylase from Bacillus subtilis and thymidine phosphorylase from Escherichia coli in the synthesis of 5-substituted pyrimidine 2'-deoxyribonucleosides (2013), J. Mol. Catal. B, 95, 16-22.
[Vande Voorde 2014] Vande Voorde, J.; Liekens, S.; Gago, F.; Balzarini, J. The pyrimidine nucleoside phosphorylase of Mycoplasma hyorhinis and how it may affect nucleoside-based therapy (2014), Nucleosides Nucleotides Nucleic Acids, 33, 394-402.
[Kamel 2020] Kamel, S.; Thiele, I.; Neubauer, P.; Wagner, A. Thermophilic nucleoside phosphorylases their properties, characteristics and applications (2020), Biochim. Biophys. Acta, 1868, 140304 .
[Liu 2017] Liu, K.; Zhou, Y.; Zhang, J.; Chu, J.; Zhang, Y.; He, B. A thermostable pyrimidine nucleoside phosphorylase from Brevibacillus borstelensis LK01 for synthesizing halogenated nucleosides (2017), Biotechnol. Lett., 39, 1903-1910 .
[Alexeev 2017] Alexeev, C.S.; Sivets, G.G.; Safonova, T.N.; Mikhailov, S.N. Substrate specificity of E. coli uridine phosphorylase. Further evidences of high-syn conformation of the substrate in uridine phosphorolysis (2017), Nucleosides Nucleotides Nucleic Acids, 36, 107-121.
[Giessmann 2019] Giessmann, R.; Krausch, N.; Kaspar, F.; Bournazou, M.; Wagner, A.; Neubauer, P.; Gimpel, M. Dynamic modelling of phosphorolytic cleavage catalyzed by pyrimidine-nucleoside phosphorylase (2019), Processes, 7, 380.
[Okuyama 1996] Okuyama, K.; Hamamoto, T.; Noguchi, T.; Midorikawa, Y. Molecular cloning and expression of the pyrimidine nucleoside phosphorylase gene from Bacillus stearothermophilus TH 6-2 (1996), Biosci. Biotechnol. Biochem., 60, 1655-1659 .
[Hormigo 2024] Hormigo, D.; Del Arco, J.; Acosta, J.; Fuerst, M.J.L.J.; Fernandez-Lucas, J. Engineering a bifunctional fusion purine/pyrimidine nucleoside phosphorylase for the production of nucleoside analogs (2024), Biomolecules, 14, 1196.
[Eistrikh-Heller 2022] Eistrikh-Heller, P.; Rubinsky, S.; Samygina, V.; Lashkov, A. Calculation of free energy of binding for widely specific pyrimidine-nucleoside phosphorylase and suspected inhibitors (2022), Russ. J. Bioorg. Chem., 48, 1262-1272.